Organism: Homo sapiens
Source: CORUM
Cell line: HEK293 cells, HCT116 cells
Purification: coimmunoprecipitation; western blot; x-ray crystallography
Reference: PMID 32927473

Subunits (2):
- KSR2 (kinase suppressor of ras 2): Kinase suppressor of Ras 2; 1 copies
- MAP2K1 (mitogen-activated protein kinase kinase 1): Dual specificity mitogen-activated protein kinase kinase 1; 1 copies

Complex: KSR2-MAP2K1 heterodimer
The MAPK/ERK kinase MEK is a shared effector of the frequent cancer drivers KRAS and BRAF, and was found to form a complex with KSR, a kinase suppressor of RAS. Binding of KSR to MEK creates an enlarged allosteric binding pocket for inhibitors (PMID: 32927473). The KSR1-MEK1, KSR2-MEK1 and BRAF-MEK1 complexes eluted in two peaks, representing heterodimer (minor) and heterotetramer (major) species (PMID: 32927473).
Synonyms: KSR2-MEK1 complex
Functions: MAPK cascade; mitogen-activated protein kinase kinase binding
Disease: V211D mutation in MEK1 causes resistance to MEK Inhibitors in colon cancer (PMID: 31227518).
Drugs: The MEK inhibitor trametinib binds KSR-MEK but disrupts the related RAF-MEK complex (PMID: 32927473).
